Organism: Homo sapiens

Ligands in cell-cell communication lists:
- Glycogen: listed by MEBOCOST; metabolite receptor; PMID 20810658, 21893048, 32927708, 24837458

Receptor: STBD1
Protein name: Starch-binding domain-containing protein 1